Azobenzene‐Based Glycomacrocycles: Synthesis, Photoisomerization, and Photomodulation of Liquid Crystal Helical Pitch with Helix Inversion
Azobenzene‐Based Glycomacrocycles: Synthesis, Photoisomerization, and Photomodulation of Liquid Crystal Helical Pitch with Helix Inversion. Gaoyu Li, et al. Chemistry. 2025 Oct 24;31(64). PMC12624314, S2

Synthetic pathway of the azobenzene glycomacrolactones 3 and 4
